Organism: Saccharomyces cerevisiae S288C
Source: Saccharomyces Genome Database

Targets (13):
- YRO2 (YBR054W), Yro2p: microarray RNA expression level
- GLK1 (YCL040W), glucokinase: microarray RNA expression level
- HSP30 (YCR021C), Hsp30p: microarray RNA expression level
- YDR034C-A, uncharacterized protein: microarray RNA expression level
- RGI1 (YER067W), Rgi1p: microarray RNA expression level
- SPI1 (YER150W), Spi1p: microarray RNA expression level
- GSY1 (YFR015C), glycogen (starch) synthase GSY1: microarray RNA expression level
- SOL4 (YGR248W), 6-phosphogluconolactonase SOL4: microarray RNA expression level
- RPL2B (YIL018W), 60S ribosomal protein uL2 RPL2B: chromatin immunoprecipitation-chip
- MET14 (YKL001C), adenylyl-sulfate kinase: chromatin immunoprecipitation-chip
- TSL1 (YML100W), trehalose 6-phosphate synthase/phosphatase complex subunit: microarray RNA expression level
- YGP1 (YNL160W), Ygp1p: microarray RNA expression level
- TPO4 (YOR273C), Tpo4p: microarray RNA expression level

Regulator: GAT3
Regulator gene: YLR013W, Gat3p
